anthranilate degradation II (aerobic) (MetaCyc pathway; reactions matched in BKMS-react)

- medium-chain acyl-CoA ligase (EC 6.2.1.2) [Homo sapiens ACSM2A, ACSM2B, ACSF2, ACSL3, ACSL6, ACSM1, ACSM3, ACSM4, ACSM5, ACSM6; Mus musculus Acsf2, Acsl3, Acsl6, Acsm1, Acsm2, Acsm3, Acsm4, Acsm5; Arabidopsis thaliana AAE11, AAE7]; benzoate-CoA ligase (EC 6.2.1.25) [Homo sapiens ACSM2A, ACSM2B, ACSM1; Mus musculus Acsm1, Acsm2; Arabidopsis thaliana AAE20]; anthranilate-CoA ligase (EC 6.2.1.32): ATP + anthranilate + CoA = AMP + diphosphate + anthraniloyl-CoA
   note: natural substrates
   ids: KEGG R00982; MetaCyc AMINOBENZCOALIG-RXN; BRENDA BR48384
- anthraniloyl-CoA monooxygenase (EC 1.14.13.40): anthraniloyl-CoA + 2 NADPH + 2 H+ + O2 = 2-amino-5-oxocyclohex-1-enecarboxyl-CoA + H2O + 2 NADP+
   note: NADH (see R03998); natural substrates
   ids: KEGG R03999; MetaCyc ANTHRANILOYL-COA-MONOOXYGENASE-RXN; BRENDA BR40418
- anthraniloyl-CoA monooxygenase (EC 1.14.13.40): anthraniloyl-CoA + 2 NADH + 2 H+ + O2 = 2-amino-5-oxocyclohex-1-enecarboxyl-CoA + H2O + 2 NAD+
   note: NADPH (see R03999); natural substrates
   ids: KEGG R03998; MetaCyc ANTHRANILOYL-COA-MONOOXYGENASE-RXN_WOP; BRENDA BR40418_WOP
Gene names in square brackets are Swiss-Prot proteins with that EC number.